Possible mechanism by which oridonin induces the apoptosis of HGC-27 cells
Oridonin induces apoptosis in gastric cancer through Apaf-1, cytochrome c and caspase-3 signaling pathway. Ke-Wang Sun, et al. World J Gastroenterol. 2012 Dec 28;18(48):7166-7174. PMC3544018, Figure 6

Text mining of the figure suggests these Homo sapiens genes: CASP6, CASP8, CASP2, CASP3, CASP4, CASP5, CASP14, CASP9, CASP7, CASP1, CASP12, BAX, BCL2, CASP10, APAF1
